Organism: Homo sapiens
Source: Almen2009, classes

Members (4):
- ATL2, GBP1, GBP3, GBP7

Category: GBP;Other